Reaction: N,N'-diacetylchitobiose (MNXM1106005) [side 1] + H(+) (MNXM1) [side 2] + N(pros)-phospho-L-histidine residue (MNXM726468) [side 2] = Protein-Histidines (MNXM680853) [side 2] + diacetylchitobiose-6'-phosphate (MNXM726813) [side 2]
Mass and charge balanced. Transport between compartments.
Compounds:
- N,N'-diacetylchitobiose (MNXM1106005; chebi:28681), C16H28N2O11, charge 0, SMILES CC(=O)N[C@H]1[C@H](O[C@H]2[C@H](O)[C@@H](NC(C)=O)C(O)O[C@@H]2CO)O[C@H](CO)[C@@H](O)[C@@H]1O
- H(+) (MNXM1; mnx:PROTON), H, charge 1, SMILES [H+]
- N(pros)-phospho-L-histidine residue (MNXM726468; chebi:64837), C6H6N3O4P*2, charge -2, SMILES [*]N[C@@H](CC1=CN=CN1P(=O)([O-])[O-])C([*])=O
- Protein-Histidines (MNXM680853; seedM:cpd27934), C6H8N3O*2, charge 1, SMILES [*][NH2+][C@@H](CC1=CNC=N1)C([*])=O
- diacetylchitobiose-6'-phosphate (MNXM726813; chebi:64883), C16H27N2O14P, charge -2, SMILES CC(=O)N[C@H]1[C@H](O[C@H]2[C@H](O)[C@@H](NC(C)=O)C(O)O[C@@H]2CO)O[C@H](COP(=O)([O-])[O-])[C@@H](O)[C@@H]1O

The same reaction in each source database:
- ModelSEED: Chitobiose [outside] + PTSH-PHOSPHORYLATED [inside] = chitobiose-6-phosphate [inside] + Protein-Histidines [inside]

Names: transport of chitobiose

Source identifiers: ModelSEED rxn41867
MetaNetX MNXR184288
